MNXR204593: reaction in the MetaNetX namespace

Reaction: Galabiosylceramide (d18:1/9Z-18:1) (MNXM54122) [side 1] = Galabiosylceramide (d18:1/9Z-18:1) (MNXM54122) [side 2]
Mass and charge balanced. Transport between compartments.

The same reaction in each source database:
- VMH DIGALSIDEtg: Digalactosylceramide [cytosol] => Digalactosylceramide [Golgi]
- VMH DIGALSIDEtl: Digalactosylceramide [cytosol] => Digalactosylceramide [lysosome]
